hsa-miR-632
Mus musculus, miRTarBase

Content: experimentally tested microRNA to target interactions; genes are those of the organism named

Weak evidence from HITS-CLIP聽, PMID 24038734 (2):
Ets1 Hrk
